TTG2 regulon
Arabidopsis thaliana, AGRIS AtRegNet

Regulator gene: AT2G37260, WRKY family transcription factor family protein

Activated targets (1):
- TTG2 (AT2G37260), WRKY family transcription factor family protein: direct
